Organism: Escherichia coli K-12
EC: 5.1.3.4

Function:
Involved in metal ion binding. Catalyzes the isomerization of L-ribulose 5-phosphate to D-xylulose 5-phosphate. May be involved in the utilization of 2,3- diketo-L-gulonate.

Reactions catalysed:
 L-ribulose 5-phosphate => Xylulose 5-phosphate

Enzyme or complex: L-ribulose-5-phosphate 4-epimerase (L-ribulose-5-phosphate 4-epimerase sgbE, sgbE, UniProt P37680)